Reaction: Phosphatidylinositol(16:1(9Z)/20:5(5Z,8Z,11Z,14Z,17Z)) (MNXM1093615) + phosphate (MNXM9) = 1-Phosphatidyl-1D-myo-inositol 3-phosphate(16:1(9Z)/20:5(5Z,8Z,11Z,14Z,17Z)) (MNXM1093635) + H2O (WATER)
Not balanced or not checked.

The same reaction in each source database:
- BiGG: Phosphate + Phosphatidylinositol(16:1(9Z)/20:5(5Z,8Z,11Z,14Z,17Z)) = H2O H2O + 1-Phosphatidyl-1D-myo-inositol 3-phosphate(16:1(9Z)/20:5(5Z,8Z,11Z,14Z,17Z))

Names: Phosphatidylinositol 3-phosphatase (16:1(9Z)/20:5(5Z,8Z,11Z,14Z,17Z))

Source identifiers: BiGG PIP3P_HDE_EPA_c
MetaNetX MNXR160773
